# Betamethasone dipropionate (JP19/USP)
KEGG drug D01637
Also called: Diprolene (TN); Rinderon-DP (TN); Sernivo (TN)

## Properties
  Formula: C28H37FO7
  Exact mass: 504.2523
  Mol weight: 504.59

## Efficacy
  Anti-inflammatory, Antipruritic, Glucocorticoid receptor agonist

## Diseases
  Plaque psoriasis

## Targets
  NR3C1 (GR)

## Pathways of the targets
  Neuroactive ligand-receptor interaction (hsa04080)

## Class
  Anti-inflammatory
  DG01955  Corticosteroid
  DG02068  Glucocorticoid
  Dermatological agent
  DG03243  Atopic dermatitis agent

## Products
  BETAMETHASONE DIPROPIONATE (A-S Medication Solutions), BETAMETHASONE DIPROPIONATE (A-S Medication Solutions), BETAMETHASONE DIPROPIONATE (A-S Medication Solutions), BETAMETHASONE DIPROPIONATE (A-S Medication Solutions), BETAMETHASONE DIPROPIONATE (A-S Medication Solutions), BETAMETHASONE DIPROPIONATE (A-S Medication Solutions), BETAMETHASONE DIPROPIONATE (A-S Medication Solutions), BETAMETHASONE DIPROPIONATE (Actavis Pharma), BETAMETHASONE DIPROPIONATE (Actavis Pharma), BETAMETHASONE DIPROPIONATE (Actavis Pharma), BETAMETHASONE DIPROPIONATE (Asclemed USA), BETAMETHASONE DIPROPIONATE (Aurobindo Pharma Limited), BETAMETHASONE DIPROPIONATE (Aurobindo Pharma Limited), BETAMETHASONE DIPROPIONATE (Bryant Ranch Prepack), BETAMETHASONE DIPROPIONATE (Bryant Ranch Prepack), BETAMETHASONE DIPROPIONATE (Bryant Ranch Prepack), BETAMETHASONE DIPROPIONATE (Bryant Ranch Prepack), BETAMETHASONE DIPROPIONATE (Bryant Ranch Prepack), BETAMETHASONE DIPROPIONATE (Bryant Ranch Prepack), BETAMETHASONE DIPROPIONATE (Bryant Ranch Prepack), BETAMETHASONE DIPROPIONATE (Burel Pharmaceuticals), BETAMETHASONE DIPROPIONATE (Cosette Pharmaceuticals), BETAMETHASONE DIPROPIONATE (Cosette Pharmaceuticals), BETAMETHASONE DIPROPIONATE (E. Fougera & Co. a division of Fougera Pharmaceuticals), BETAMETHASONE DIPROPIONATE (E. Fougera & Co. a division of Fougera Pharmaceuticals), BETAMETHASONE DIPROPIONATE (Encube Ethicals), BETAMETHASONE DIPROPIONATE (Glenmark Pharmaceuticals), BETAMETHASONE DIPROPIONATE (Golden State Medical Supply), BETAMETHASONE DIPROPIONATE (Lupin Pharmaceuticals), BETAMETHASONE DIPROPIONATE (Northstar Rx LLC.), BETAMETHASONE DIPROPIONATE (NuCare Pharmaceuticals), BETAMETHASONE DIPROPIONATE (NuCare Pharmaceuticals), BETAMETHASONE DIPROPIONATE (Padagis Israel Pharmaceuticals), BETAMETHASONE DIPROPIONATE (Padagis Israel Pharmaceuticals), BETAMETHASONE DIPROPIONATE (Padagis Israel Pharmaceuticals), BETAMETHASONE DIPROPIONATE (Prasco Laboratories), BETAMETHASONE DIPROPIONATE (Preferred Pharmaceuticals), BETAMETHASONE DIPROPIONATE (Preferred Pharmaceuticals), BETAMETHASONE DIPROPIONATE (Proficient Rx LP), BETAMETHASONE DIPROPIONATE (Redpharm Drug), BETAMETHASONE DIPROPIONATE (Sun Pharmaceutical Industries), BETAMETHASONE DIPROPIONATE (Sun Pharmaceutical Industries), BETAMETHASONE DIPROPIONATE (Sun Pharmaceutical Industries), BETAMETHASONE DIPROPIONATE (Sun Pharmaceutical Industries), BETAMETHASONE DIPROPIONATE (Sun Pharmaceutical Industries), BETAMETHASONE DIPROPIONATE (Viona Pharmaceuticals), BETAMETHASONE DIPROPIONATE (Zydus Lifesciences Limited), BETAMETHASONE DIPROPIONATE (Zydus Lifesciences Limited), BETAMETHASONE DIPROPIONATE (Zydus Pharmaceuticals USA), BETAMETHASONE DIPROPIONATE USP, 0.05% (TruPharma LLC)

## Classification
  Anatomical Therapeutic Chemical (ATC) classification > A ALIMENTARY TRACT AND METABOLISM > A07 ANTIDIARRHEALS, INTESTINAL ANTIINFLAMMATORY/ANTIINFECTIVE AGENTS > A07E INTESTINAL ANTIINFLAMMATORY AGENTS > A07EA Corticosteroids acting locally > A07EA04 Betamethasone
  Anatomical Therapeutic Chemical (ATC) classification > C CARDIOVASCULAR SYSTEM > C05 VASOPROTECTIVES > C05A AGENTS FOR TREATMENT OF HEMORRHOIDS AND ANAL FISSURES FOR TOPICAL USE > C05AA Corticosteroids > C05AA05 Betamethasone
  Anatomical Therapeutic Chemical (ATC) classification > D DERMATOLOGICALS > D07 CORTICOSTEROIDS, DERMATOLOGICAL PREPARATIONS > D07A CORTICOSTEROIDS, PLAIN > D07AC Corticosteroids, potent (group III) > D07AC01 Betamethasone
  Anatomical Therapeutic Chemical (ATC) classification > D DERMATOLOGICALS > D07 CORTICOSTEROIDS, DERMATOLOGICAL PREPARATIONS > D07X CORTICOSTEROIDS, OTHER COMBINATIONS > D07XC Corticosteroids, potent, other combinations > D07XC01 Betamethasone
  Anatomical Therapeutic Chemical (ATC) classification > H SYSTEMIC HORMONAL PREPARATIONS, EXCL. SEX HORMONES AND INSULINS > H02 CORTICOSTEROIDS FOR SYSTEMIC USE > H02A CORTICOSTEROIDS FOR SYSTEMIC USE, PLAIN > H02AB Glucocorticoids > H02AB01 Betamethasone
  Anatomical Therapeutic Chemical (ATC) classification > R RESPIRATORY SYSTEM > R01 NASAL PREPARATIONS > R01A DECONGESTANTS AND OTHER NASAL PREPARATIONS FOR TOPICAL USE > R01AD Corticosteroids > R01AD06 Betamethasone
  Anatomical Therapeutic Chemical (ATC) classification > R RESPIRATORY SYSTEM > R03 DRUGS FOR OBSTRUCTIVE AIRWAY DISEASES > R03B OTHER DRUGS FOR OBSTRUCTIVE AIRWAY DISEASES, INHALANTS > R03BA Glucocorticoids > R03BA04 Betamethasone
  Anatomical Therapeutic Chemical (ATC) classification > S SENSORY ORGANS > S01 OPHTHALMOLOGICALS > S01B ANTIINFLAMMATORY AGENTS > S01BA Corticosteroids, plain > S01BA06 Betamethasone
  Anatomical Therapeutic Chemical (ATC) classification > S SENSORY ORGANS > S01 OPHTHALMOLOGICALS > S01C ANTIINFLAMMATORY AGENTS AND ANTIINFECTIVES IN COMBINATION > S01CB Corticosteroids/antiinfectives/mydriatics in combination > S01CB04 Betamethasone
  Anatomical Therapeutic Chemical (ATC) classification > S SENSORY ORGANS > S02 OTOLOGICALS > S02B CORTICOSTEROIDS > S02BA Corticosteroids > S02BA07 Betamethasone
  Anatomical Therapeutic Chemical (ATC) classification > S SENSORY ORGANS > S03 OPHTHALMOLOGICAL AND OTOLOGICAL PREPARATIONS > S03B CORTICOSTEROIDS > S03BA Corticosteroids > S03BA03 Betamethasone
  USP drug classification > Dermatological Agents > Dermatitis and Pruitus Agents > Glucocorticoids, High Potency > Betamethasone
  USP drug classification > Dermatological Agents > Dermatitis and Pruitus Agents > Glucocorticoids, Very High Potency > Betamethasone
  Therapeutic category of drugs in Japan > 2  Agents affecting individual organs > 26  Epidermides > 264  Analgesics, anti-itchings, astringents, anti-inflammatory agents > 2646  Adrenocorticotropic hormones
  Drug groups > Anti-inflammatory > DG01955  Corticosteroid > DG02068  Glucocorticoid > DG00095  Betamethasone
  Drug groups > Dermatological agent > DG03243  Atopic dermatitis agent
  Target-based classification of drugs > Nuclear receptors > Estrogen like receptors > 3-Ketosteroid receptor > NR3C1 (GR)
  Drugs listed in the Japanese Pharmacopoeia > Chemicals
  Topical steroids potency [br08317.html] > Classification in the USA
  Topical steroids potency [br08317.html] > Classification in Japan

## Comment
  Therapeutic category: 2646
  ATC code: A07EA04 C05AA05 D07AC01 D07XC01 H02AB01 R01AD06 R03BA04 S01BA06 S01CB04 S02BA07 S03BA03
  Chemical structure group: DG00095
  Product (DG00095): D00244<JP> D00972<JP> D01357<JP/US> D01637<JP/US> D02032<JP>
  Product (mixture): D10300<US> D10534<JP/US>

## Cross-references
  CAS: 5593-20-4
  PubChem: 7848700
  ChEBI: 31276
  LigandBox: D01637
  J-GLOBAL: J8.022E
